EC 1.8.4.9, adenylyl-sulfate reductase (glutathione) (SABIO-RK enzyme)
Other names: AMP,sulfite:glutathione-disulfide oxidoreductase (adenosine-5'-phosphosulfate-forming); 5'-adenylylsulfate reductase (also used for EC 1.8.99.2); AMP,sulfite:oxidized-glutathione oxidoreductase (adenosine-5'-phosphosulfate-forming); plant-type 5'-adenylylsulfate reductase
Class: Oxidoreductases > Acting on a sulfur group of donors > With a disulfide as acceptor

Reactions measured:
- AMP + Oxidized glutathione + Sulfite <-> Adenylylsulfate + 2 Reduced glutathione